Category: gpcr orphan
Organism: Homo sapiens
Source: HGNC, functional category of intercellular communication
Parent category: receptor

Members (85):
1. GPR101, GPR119, GPR12, GPR132, GPR135, GPR139, GPR141, GPR142, GPR146, GPR148, GPR149, GPR15, GPR150, GPR151, GPR152, GPR153, GPR156, GPR158, GPR160, GPR161, GPR162, GPR17, GPR171, GPR173, GPR174, GPR176, GPR179, GPR18, GPR182, GPR183, GPR19, GPR20, GPR21, GPR22, GPR25, GPR26, GPR27, GPR3, GPR31, GPR32, GPR33, GPR34, GPR35, GPR37, GPR37L1, GPR39, GPR4, GPR42, GPR45, GPR50
2. GPR52, GPR55, GPR6, GPR61, GPR62, GPR63, GPR65, GPR68, GPR75, GPR78, GPR82, GPR83, GPR84, GPR85, GPR87, GPR88, GPRC5A, GPRC5B, GPRC5C, GPRC5D, LGR4, LGR5, LGR6, MAS1, MAS1L, MRGPRD, MRGPRE, MRGPRF, MRGPRG, MRGPRX1, MRGPRX2, MRGPRX3, MRGPRX4, P2RY10, P2RY8